Relations of Homo sapiens STAR in Comparative Toxicogenomics Database, through Pathway Commons
This database curates links between chemicals and genes. Its gene-to-gene pairs are inferred by rule, often only because both genes are linked to the same chemical, so the cited papers may not show a direct effect.

STAR changes the state of APP [PMID 12368294, 15863358, 19158428]; CCL3 [PMID 12368294, 15863358, 24370436]; CCL4 [PMID 12368294, 15863358, 24370436]; CTNNB1 [PMID 12368294, 15863358, 33131013]; ESR1 [PMID 12368294, 15863358, 17872378, 17873880]; ESR2 [PMID 12368294, 15863358, 17872378, 17873880]; GSK3B [PMID 12368294, 15863358, 33131013]; IL1B [PMID 11851725, 12368294, 15863358]; IL6 [PMID 11851725, 12368294, 15863358, 28739487]; PTK2 [PMID 12368294, 15863358, 17873880]; TFF1 [PMID 12368294, 15863358, 17872378]; VEGFA [PMID 12368294, 15863358, 27856279]; YWHAH [PMID 12368294, 15863358, 33131013].
STAR controls production of 27-Hydroxycholesterol [PMID 12368294, 15863358].
STAR has its expression controlled by BMP6 [PMID 18936084]; CGA; CGB3 [PMID 23347875]; CGB5 [PMID 23347875]; CGB8 [PMID 23347875]; FSHB [PMID 18535249]; HDAC5 [PMID 35246761]; INS [PMID 28628672]; LEP [PMID 19849856]; LEPR [PMID 19849856]; NOG [PMID 27188386]; NR3C1 [PMID 35246761]; NR5A1 [PMID 18461179].
STAR has its state changed by ACE [PMID 14738173, 19001523]; ADRB2 [PMID 17369603, 19001523]; ANXA1 [PMID 19001523, 21777521]; CAT [PMID 10899936, 19001523]; DUSP1 [PMID 19001523, 21911040]; EGF [PMID 17805209, 19001523]; FGF20 [PMID 12360478, 19001523]; GSTM2 [PMID 10905636, 19001523]; GSTM3 [PMID 10905636, 19001523]; HIF1A [PMID 19001523, 20042640]; HMOX1 [PMID 19001523, 19428335, 22155307]; HPGD [PMID 19001523, 19584167]; IL10 [PMID 7582491, 12548226, 19001523]; IL1A [PMID 8218930, 15167967, 19001523, 21513769]; IL1B [PMID 1515551, 7582491, 9266823, 11229466, 11854442, 12512699 and 25 more]; NOS2 [PMID 19001523, 21147091]; PDGFA [PMID 19001523, 19201774]; PLD1 [PMID 17640750, 19001523]; PLD2 [PMID 17640750, 19001523]; PTGES [PMID 17369862, 19001523, 19428335, 20042640]; PTGES2 [PMID 19001523]; PTGS1 [PMID 10231640, 10718109, 14508638, 16894348, 17084486, 19001523 and 1 more]; PTGS2 [PMID 7575673, 8621535, 8662662, 9266823, 9705326, 10231640 and 54 more]; SIRT1 [PMID 19001523, 20844277, 23257246]; SOD2 [PMID 14514642, 19001523].
STAR has its state changed by TNF [PMID 1515551, 1993070, 9576062, 12743569, 15489888, 16492401 and 9 more]; VEGFA [PMID 19001523, 21681689].
STAR is affected by 1,2,5,6,9,10-hexabromocyclododecane [PMID 23347875]; 2,2',4,4'-Tetrabromodiphenyl ether [PMID 18248924]; 2,3,7,8-tetrachlorodibenzodioxine [PMID 16141434, 16254025, 18637154, 19276399, 19933214, 22493514 and 5 more]; 2,3-bis(4-hydroxyphenyl)propionitrile [PMID 30206973]; 2,4,6-tribromophenol [PMID 17447562]; 2,4,6-trichlorophenol [PMID 21296122]; 2,4-dibromophenol [PMID 17447562]; 2,6-dibromophenol [PMID 17447562]; 2-(2-amino-3-methoxyphenyl)chromen-4-one [PMID 19849856]; 2-bromophenol [PMID 17447562]; 22-Hydroxycholesterol [PMID 9804848]; 25-hydroxycholesterol [PMID 9804848]; 27-Hydroxycholesterol [PMID 9804848, 15863358, 23362264]; 3,3',4,4',5-pentachlorobiphenyl [PMID 20574914, 27832956]; 3,4-dichloroaniline [PMID 31100596]; 3-isobutyl-1-methyl-7H-xanthine [PMID 28628672, 28859905, 30951242]; 4,4'-diaminodiphenylmethane [PMID 31100596]; 4-bromophenyl 2,4-dibromophenyl ether [PMID 18248924]; 8-Br-cAMP [PMID 15713539, 16254025, 18815356, 20732403, 21726595, 22079614 and 8 more]; 9,9-bis(4-hydroxyphenyl)fluorene [PMID 35764126, 35987080]; Arsenic Trioxide [PMID 20458559]; Butylbenzyl phthalate [PMID 37552060]; Copper [PMID 34871762]; GW 3965 [PMID 17449538]; GW 9662 [PMID 31075703].
STAR is affected by Mitotane [PMID 22546480, 23696597]; N-acetyl-L-cysteine [PMID 25617244]; Nicotine [PMID 20498001, 21971485, 22265867, 24709674, 31846720]; Resveratrol [PMID 19603415]; Rosiglitazone [PMID 20003221]; S3I-201 [PMID 25617244]; SB 203580 [PMID 19849856]; T-2 toxin [PMID 30951242]; U0126 [PMID 31075703]; all-trans-retinoic acid [PMID 16621909, 19744992, 29878769, 30476341, 33167477]; aminoglutethimide [PMID 16935330]; antalarmin [PMID 16014403]; aristolochic acid A [PMID 33212167]; astressin [PMID 16014403]; atrazine [PMID 18461179, 20667998, 21427058, 22372587, 23200735, 23591565 and 3 more]; benzo[a]pyrene [PMID 21737371, 22316170, 22960446, 26238291, 27901495]; benzofurans [PMID 17447562]; bifenthrin [PMID 23994515, 34896276]; bis(2-ethylhexyl) phthalate [PMID 16690193, 17400582, 19560483, 21079920, 21633115, 25975992 and 10 more]; bisphenol A [PMID 12021184, 15901920, 17706920, 18191889, 20144698, 20956811 and 37 more]; bucladesine [PMID 10964798, 10993823, 18787026, 19253104, 19282384, 19698295 and 4 more]; caffeine [PMID 22100783, 25868845]; carbamazepine [PMID 37505509]; carbaryl [PMID 16413094]; cetrorelix [PMID 18160741].
STAR is affected by cholesterol sulfate [PMID 18490834]; cisplatin [PMID 27594783]; colforsin daropate hydrochloride [PMID 14691014, 15967414, 16254025, 16935330, 17080404, 20726872 and 11 more]; copper(II) sulfate [PMID 19549813]; cortisol [PMID 30528684]; cyclosporin A [PMID 25562108, 33631201]; dexamethasone [PMID 14630719, 22615892, 28628672, 29902490, 33983380, 34464682 and 1 more]; dibutyl phthalate [PMID 14617579, 15141095, 15987825, 17379624, 17884934, 18621746 and 13 more]; diethyl hydrogen phosphate [PMID 35777568]; diethyl phthalate [PMID 37552060]; diisobutyl phthalate [PMID 37552060]; diisononyl phthalate [PMID 37552060]; dorsomorphin [PMID 27188386]; enniatin [PMID 25625232]; entinostat [PMID 26272509, 27188386]; ethanol [PMID 23378141, 26188107, 29524503]; ethylparaben [PMID 37690743]; flame retardant [PMID 17447562, 18248924, 21642635, 23347875]; fluconazole [PMID 23038793]; fluorotelomer alcohol [PMID 20615422]; fulvestrant [PMID 30206973]; genistein [PMID 16705744, 26792615]; hexachlorocyclohexane [PMID 17080404]; indometacin [PMID 28628672]; lamotrigine [PMID 37505509].
STAR is affected by levetiracetam [PMID 19566492]; manganese(II) chloride [PMID 12699903]; mifepristone [PMID 17584828, 30528684]; mono(2-ethylhexyl) phthalate [PMID 16809437, 22401849, 30476341]; pentachlorophenol [PMID 21296122]; perflubron [PMID 25871633]; perfluorooctane-1-sulfonic acid [PMID 23074026, 33138996, 37148813]; phenylmercury acetate [PMID 26272509, 27188386]; pinostrobin [PMID 37777166]; prochloraz [PMID 19733639]; progesterone [PMID 14630719, 18070364]; propylparaben [PMID 31306770, 34365652]; prostaglandin E2 [PMID 19001523, 19253104]; retinoid [PMID 15914525]; rolipram [PMID 28859905]; rotenone [PMID 25617244]; testosterone [PMID 18535249]; testosterone enanthate [PMID 18160741]; torcetrapib [PMID 25617244, 28235592]; tributylstannane [PMID 20211155, 29549738, 35430282]; trichlorfon [PMID 17329077, 17350742, 37419161]; trichostatin A [PMID 24709674]; triphenyltin analog [PMID 29549738, 31765896, 35489455]; tyrphostin AG 1478 [PMID 31075703]; valproic acid [PMID 19566492, 20726872, 20732403, 23152920, 37505509].
STAR is in a complex with NR2F2; NR5A1; WT1.